Subunit: COL26A1
Organism: Homo sapiens

Complexes listed under this subunit:
- Collagen type XXVI trimer: COL26A1 x6 [ComplexPortal, PDB; PMID 17876790, 14755292, 1916105; PDB:4au3]